Relations of Homo sapiens MRPL10 in Comparative Toxicogenomics Database, through Pathway Commons
This database curates links between chemicals and genes. Its gene-to-gene pairs are inferred by rule, often only because both genes are linked to the same chemical, so the cited papers may not show a direct effect.

MRPL10 has its state changed by OGA.
MRPL10 is affected by 2-methylcholine [PMID 21179406]; 4,4'-sulfonyldiphenol [PMID 34186270]; Copper [PMID 24690739]; N(alpha)-methyl-L-tryptophan [PMID 31054353]; N-methyl-4-phenylpyridinium [PMID 24806433]; amiodarone [PMID 19774075]; aristolochic acid A [PMID 33212167]; bisphenol A [PMID 34186270]; disulfiram [PMID 24690739]; enzyme inhibitor [PMID 23301498]; lipopolysaccharide [PMID 31059760]; methyl methanesulfonate [PMID 23649840, 26011545]; paracetamol [PMID 25704631, 31059760]; ribonucleotide; sunitinib [PMID 31533062]; thimerosal [PMID 27188386]; valproic acid [PMID 25979313].